OSR1
Organism: Homo sapiens
Identifier: Q8TAX0
Protein name: Protein odd-skipped-related 1

Regulation collected from pathway and interaction resources:
ATM (Serine-protein kinase ATM) acts on OSR1 [SPIKE; PMID 20164059]
TGFBR1 (TGF-beta receptor type-1) acts on OSR1 [HPRD, PhosphoPoint; PMID 15761153]
TGFBR2 (TGF-beta receptor type-2) acts on OSR1 [HPRD, PhosphoPoint; PMID 15761153]
WNK1 (Serine/threonine-protein kinase WNK1) acts on OSR1 [Kinexus; PMID 18270262]
IKZF1 (DNA-binding protein Ikaros) represses transcription of OSR1 [ExTRI, NTNU.Curated; PMID 18804520]
RUNX2 (Runt-related transcription factor 2) represses transcription of OSR1 [ExTRI, NTNU.Curated; PMID 18804520]
Transcription factors without a cited paper, each regulates transcription of OSR1: E2F1 [JASPAR, PAZAR, RegNetwork, TRED, DoRothEA confidence A]
Phosphorylation at Thr185 by WNK1 [KEA; PMID 18270262]

Intercellular roles and location: intracellular